Level of organisation: Cellular
Cell type: erythrocyte
Component: object hemolysis (D006461), action increased
Upstream events: N/A, Parent compound is converted to the reactive metabolite and forms free radicals leading to oxidation of heme iron(II) in hemoglobin to iron(III); Increase, Oxidative Stress
Downstream events: Increase, RBC congestion in liver; N/A, Methemoglobinemia, decreased hemoglobin, hematocrit, red blood cell number; Increase, Liver and splenic hemosiderosis

Name: Damaging, Red blood cells; hemolysis
Key event 250, AOP-Wiki

Part of:
- Oxidation of iron in hemoglobin leading to hematotoxicity (AOP 31, as key event)